MNXR205204: reaction in the MetaNetX namespace

Reaction: UDP-N-acetyl-alpha-D-galactosamine + Fuc-alpha1->2Gal-beta1->3GlcNAc-beta1->3Gal-beta1->4Glc-beta1-1Cer = UDP + N-acetyl-alpha-D-galactosamine 1-phosphate
Not balanced or not checked.
Compounds:
- UDP-N-acetyl-alpha-D-galactosamine (MNXM1100890; chebi:67138), C17H25N3O17P2, charge -2, SMILES CC(=O)N[C@H]1[C@@H](OP(=O)([O-])OP(=O)([O-])OC[C@H]2O[C@@H](N3C=CC(=O)NC3=O)[C@H](O)[C@@H]2O)O[C@H](CO)[C@H](O)[C@@H]1O
- Fuc-alpha1->2Gal-beta1->3GlcNAc-beta1->3Gal-beta1->4Glc-beta1-1Cer (MNXM1563781; vmhM:M02195), C51H89N2O27*, charge 0, SMILES [*]C(=O)N[C@@H](CO[C@@H]1O[C@H](CO)[C@@H](O[C@@H]2O[C@H](CO)[C@H](O)[C@H](O[C@@H]3O[C@H](CO)[C@@H](O)[C@H](O[C@@H]4O[C@H](CO)[C@H](O)[C@H](O)[C@H]4O[C@@H]4O[C@@H](C)[C@@H](O)[C@@H](O)[C@@H]4O)[C@H]3NC(C)=O)[C@H]2O)[C@H](O)[C@H]1O)[C@H](O)/C=C/CCCCCCCCCCCCC
- UDP (MNXM1102128; chebi:58223), C9H11N2O12P2, charge -3, SMILES O=C1C=CN([C@@H]2O[C@H](COP(=O)([O-])OP(=O)([O-])[O-])[C@@H](O)[C@H]2O)C(=O)N1
- N-acetyl-alpha-D-galactosamine 1-phosphate (MNXM1105799; chebi:61970), C8H14NO9P, charge -2, SMILES CC(=O)N[C@H]1[C@@H](OP(=O)([O-])[O-])O[C@H](CO)[C@H](O)[C@@H]1O

The same reaction in each source database:
- VMH HMR_0867: UDP-N-acetyl-D-galactosamine(2-) + Fuc-alpha1->2Gal-beta1->3GlcNAc-beta1->3Gal-beta1->4Glc-beta1-1Cer => h + UDP + Type IA glycolipid
